OptFlux repository model iMA789: Reactions with no subsystem (part 1 of 3)
Organism: an organism that the file does not name
744 reactions.

- bGLC + ATP => bGLC6P + ADP in the cytosol. glucokinase-bglc, no gene assigned.
- bGLC6P <=> GLC6P in the cytosol. Glucose-6-phosphate isomerase 2, no gene assigned.
- GLC1P <=> GLC6P in the cytosol. Phosphoglucomutase g1p, no gene assigned.
- GLC6P <=> F6P in the cytosol. Glucose-6-phosphate isomerase 1, no gene assigned.
- bGLC6P <=> F6P in the cytosol. Glucose-6-phosphate isomerase 3, no gene assigned.
- ATP + F6P => F16DP + ADP in the cytosol. 6-phosphofructokinase, no gene assigned.
- F16DP + H2O => F6P + PI in the cytosol. Fructose-bisphosphatase, no gene assigned.
- GAP + SHEPTP <=> F6P + ERY4P in the cytosol. Transaldolase, no gene assigned.
- ERY4P + GAP <=> S17BP in the cytosol. fructose-bisphosphate aldolase 2, no gene assigned.
- S17BP + H2O => SHEPTP + PI in the cytosol. Phosphoric-monoester hydrolases, no gene assigned.
- R5P + XYL5P <=> SHEPTP + GAP in the cytosol. Transketolase, no gene assigned.
- F16DP <=> DHAP + GAP in the cytosol. Fructose-bisphosphate aldolase, no gene assigned.
- RHAMN1P <=> DHAP + LACTAL in the cytosol. rhamnulose-1-phosphate aldolase, no gene assigned.
- GAP <=> DHAP in the cytosol. Triosephosphate isomerase, no gene assigned.
- IMINOASPARTATE + DHAP => QUINOLINATE + 2 H2O + PI in the cytosol. quinolinate synthetase, no gene assigned.
- PRPP + QUINOLINATE + H H1 => CO2 + PPI + NTNUC in the cytosol. Nicotinate-nucleotide pyrophosphorylase (carboxylating), no gene assigned.
- ATP + NTNUC => PPI + DEAMIDONAD in the cytosol. Nicotinate-nucleotide adenylyltransferase, no gene assigned.
- H2O + DEAMIDONAD => AMP + NTNUC in the cytosol. Deamino-NAD+ nucleotidohydrolase, no gene assigned.
- NTNUC + DBENZIMIDAZOLE => NAC + ARIBAZOLE5P + H H1 in the cytosol. Nicotinate-nucleotide-dimethylbenzimidazole phosphoribosyltransferase, no gene assigned.
- ARIBAZOLE5P + H2O => ARIBAZOLE + PI in the cytosol. Nicotinate-nucleotide-dimethylbenzimidazole phosphoribosyltransferase, no gene assigned.
- ACOBINAMIDEGDP + ARIBAZOLE => ACOBALAMIN + GMP in the cytosol. adenosylcobinamide-GDP ribazoletransferase, no gene assigned.
- GMP + H2O => GSN + PI in the cytosol. Guanosine kinase, no gene assigned.
- GSN + PI <=> R1P + GN in the cytosol. Purine-nucleoside phosphorylase, no gene assigned.
- PRPP + GN => GMP + PPI in the cytosol. Xanthine-guanine phosphoribosyltransferase, no gene assigned.
- GMP + ATP <=> GDP + ADP in the cytosol. Guanylate kinase, no gene assigned.
- GN + DR1P <=> DG + PI in the cytosol. Purine-nucleoside phosphorylase, no gene assigned.
- R1P <=> R5P in the cytosol. Phosphoglucomutase r1p, no gene assigned.
- DR1P <=> R5P in the cytosol. Phosphoglucomutase dr1p, no gene assigned.
- RIBUL1P <=> R5P in the cytosol. Ribose 5-phosphate epimerase, no gene assigned.
- ATP + R5P <=> PRPP + AMP in the cytosol. ribose-phosphate diphosphokinase, no gene assigned.
- PRPP + OROTATE <=> ORO5P + PPI in the cytosol. Orotate phosphoribosyltransferase, no gene assigned.
- ORO5P => CO2 + UMP in the cytosol. Orotidine-5'-phosphate decarboxylase, no gene assigned.
- ATP + UMP <=> ADP + UDP in the cytosol. cytidylate kinase, no gene assigned.
- UMP + H2O => URI + PI in the cytosol. Adenosine kinase, no gene assigned.
- GTP + URI => GDP + UMP in the cytosol. ADDED, no gene assigned.
- PI + URI <=> R1P + URA in the cytosol. Uridine phosphorylase, no gene assigned.
- PI + INS <=> R1P + HYXN in the cytosol. Thymidine phosphorylase, no gene assigned.
- PI + DIN <=> DR1P + HYXN in the cytosol. Thymidine phosphorylase, no gene assigned.
- PI + DT <=> DR1P + THYMINE in the cytosol. Thymidine phosphorylase, no gene assigned.
- PI + DA <=> DR1P + AD in the cytosol. Thymidine phosphorylase, no gene assigned.
- PRPP + AD => AMP + PPI in the cytosol. Hypoxanthine phosphoribosyltransferase, no gene assigned.
- ADN + PI <=> R1P + AD in the cytosol. Purine-nucleoside phosphorylase, no gene assigned.
- PRPP + AD => AMP + PPI in the cytosol. Adenine phosphoribosyltransferase, no gene assigned.
- XNSN + PI <=> R1P + XAN in the cytosol. putative purine nucleoside phosphorylase, no gene assigned.
- R1P + NAC => PI + NTNUCS in the cytosol. Purine-nucleoside phosphorylase, no gene assigned.
- NTNUCS + PI => NTNUC + H2O in the cytosol. Nicotinate D-ribonucleotide phosphohydrolase, no gene assigned.
- R1P + NICOTINAMIDE <=> PI + RNICOT in the cytosol. Purine-nucleoside phosphorylase, no gene assigned.
- RNICOT + PI => NMN + H2O in the cytosol. Adenosine kinase, no gene assigned.
- ATP + NMN + H H1 => PPI + NAD in the cytosol. Nicotinate-nucleotide adenylyltransferase, no gene assigned.
- XAN + PRPP => XNSN5P + PPI in the cytosol. Xanthine-guanine phosphoribosyltransferase, no gene assigned.
- XNSN5P + H2O => XNSN + PI in the cytosol. Xanthenosine kinase, no gene assigned.
- XNSN5P + GLN + ATP + H2O => GMP + PPI + AMP + GLT in the cytosol. GMP synthetase (glutamine-hydrolysing), no gene assigned.
- KISOVALERATE + GLT <=> VAL + AKG in the cytosol. Branched-chain amino acid aminotransferase, no gene assigned.
- THISOCIT + NADP <=> NADPH + AKG + CO2 + H H1 in the cytosol. Isocitrate dehydrogenase (NADP+), no gene assigned.
- AKG + LIPOAMIDE => SSUCDLIPOAMIDE + CO2 in the cytosol. Oxoglutarate dehydrogenase (lipoamide), no gene assigned.
- COA + SSUCDLIPOAMIDE => DHLAMIDE + SUCCOA in the cytosol. Dihydrolipoamide S-succinyltransferase, no gene assigned.
- DHLAMIDE + NAD <=> LIPOAMIDE + NADH + 2 H H1 in the cytosol. Dihydrolipoamide dehydrogenase, no gene assigned.
- GAP + PI + NAD <=> DPG + NADH + H H1 in the cytosol. Glyceraldehyde 3-phosphate dehydrogenase (phosphorylating), no gene assigned.
- G3P + ATP <=> DPG + ADP in the cytosol. Phosphoglycerate kinase, no gene assigned.
- NADH + PYR + H H1 <=> NAD + LAC in the cytosol. D-lactate dehydrogenase, no gene assigned.
- ACAL + NADH + H H1 <=> ETH + NAD in the cytosol. alcohol dehydrogenase, no gene assigned.
- NADP + ETH <=> NADPH + ACAL + H H1 in the cytosol. Alcohol dehydrogenase (NADP+), no gene assigned.
- ACAL + NAD + H2O => AC + NADH + H H1 in the cytosol. Aldehyde dehydrogenase (NAD+), no gene assigned.
- COA + AC + ATP => ACOA + PPI + AMP in the cytosol. acetate--CoA ligase, no gene assigned.
- HCO3 + H H1 + ACOA + ATP <=> MALCOA + PI + ADP in the cytosol. putative acetyl CoA carboxylase (alpha and beta subunits), no gene assigned.
- CCCP + ACOA + H H1 <=> MALCOA + BCCP in the cytosol. putative acetyl CoA carboxylase (alpha and beta subunits), no gene assigned.
- ATP + BCCP + HCO3 => ADP + CCCP + PI in the cytosol. biotin-carboxyl-carrier-protein:carbon-dioxide ligase (ADP-forming), no gene assigned.
- ACOA + 8 MALCOA => C16H17O8 + 7 COA + 7 CO2 in the cytosol. actinorhodin polyketide beta-ketoacyl synthase, no gene assigned.
- C16H17O8 + 2 NADPH => C16H19O8 + 2 NADP in the cytosol. ketoacyl reductase, no gene assigned.
- C16H19O8 + NADPH => C16H20O9 + NADP in the cytosol. ketoacyl reductase, no gene assigned.
- C16H20O9 => C16H16O7 + 2 H2O in the cytosol. actinorhodin polyketide synthase  bifunctional cyclase/dehydratase, no gene assigned.
- C16H16O7 => C16H14O6 1 + H2O in the cytosol. cyclase, no gene assigned.
- C16H14O6 1 + 2 NADPH => C16H16O5 + 2 NADP in the cytosol. dehydrogenase, no gene assigned.
- C16H16O5 + 0.5 O2 + NAD + H2O => C16H14O5 + NADH + H H1 in the cytosol. hypothetical protein, no gene assigned.
- C16H14O5 + 2 NAD + H2O => C16H14O6 + 2 NADH in the cytosol. actinorhodin polyketide dimerase, no gene assigned.
- 2 C16H14O6 + NAD => C32H26O12 + NADH + H H1 in the cytosol. actinorhodin polyketide dimerase, no gene assigned.
- C32H26O12 + O2 => ACT in the cytosol. hypothetical protein, no gene assigned.
- MAL + NAD <=> OXACET + NADH + H H1 in the cytosol. Malate dehydrogenase, no gene assigned.
- GLC6P + NAD <=> D6PGDLAC + NADH + H H1 in the cytosol. Glucose-6-phosphate 1-dehydrogenase, no gene assigned.
- GLC6P + NADP <=> D6PGDLAC + NADPH + H H1 in the cytosol. Glucose-6-phosphate 1-dehydrogenase, no gene assigned.
- D6PGDLAC + H2O => P6GLUCONATE in the cytosol. 6-phosphogluconolactonase, no gene assigned.
- P6GLUCONATE + NAD => RIBUL1P + CO2 + NADH + H H1 in the cytosol. phosphogluconate dehydrogenase, no gene assigned.
- LARABINOSE + NADH + H H1 <=> ARABITOL + NAD in the cytosol. aldehyde reductase, no gene assigned.
- ARABITOL + NAD <=> LRIBULOSE + NADH + H H1 in the cytosol. L-arabinitol 2-dehydrogenase, no gene assigned.
- ARABITOL + NAD <=> LXYLULOSE + NADH + H H1 in the cytosol. L-arabinitol 4-dehydrogenase, no gene assigned.
- XYL + NADH + H H1 <=> XYLITOL + NAD in the cytosol. aldehyde reductase, no gene assigned.
- XYLITOL + NAD => LXYLULOSE + NADH + H H1 in the cytosol. D-iditol 2-dehydrogenase, no gene assigned.
- LACTAL + NAD + H2O <=> LLAC + NADH + H H1 in the cytosol. lactaldehyde dehydrogenase, no gene assigned.
- HCO3 + GLN + 2 ATP + H H1 + H2O => CARBAMOYLP + GLT + PI + 2 ADP in the cytosol. carbamoylphosphate synthetase large chain/carbamoyl-phosphate synthase, pyrimidine-specific, small chain, no gene assigned.
- ASP + CARBAMOYLP => CARBAMYULASP + PI in the cytosol. Aspartate carbamoyltransferase, no gene assigned.
- CARBAMYULASP <=> DIHOROT + H2O in the cytosol. Dihydroorotase, no gene assigned.
- MK + DIHOROT => MKH2 + OROTATE in the cytosol. Dihydroorotate oxidase, no gene assigned.
- NO3 + MKH2 => MK + NO2 + 2 H H1 in the cytosol. nitrate reductase, no gene assigned.
- THZP + AHMMPYRPP + H H1 => THP + PPI in the cytosol. Thiamine-phosphate pyrophosphorylase, no gene assigned.
- THIAMINE + ATP <=> THP + ADP in the cytosol. Thiamine kinase, no gene assigned.
- THP + ATP <=> THPP + ADP in the cytosol. Thiamine-phosphate kinase, no gene assigned.
- THPP + H2O => THP + PI in the cytosol. nucleoside triphosphate phosphohydrolase, no gene assigned.
- DX5P + NADPH + H H1 => MEP + NADP in the cytosol. 1-deoxy-D-xylulose-5-phosphate reductoisomerase, no gene assigned.
- MEP + CTP => DP2CME + PPI in the cytosol. 2-C-methyl-D-erythritol 4-phosphate cytidylyltransferase, no gene assigned.
- DP2CME + ATP => DP2CMEP + ADP in the cytosol. 4-(cytidine 5'-diphospho)-2-C-methyl-D-erythritol kinase, no gene assigned.
- DP2CMEP => MECYCLOP + CMP in the cytosol. 2-C-methyl-D-erythritol 2,4-cyclodiphosphate synthase, no gene assigned.
- MECYCLOP + NADH + H H1 => HMBDIP + NAD + H2O in the cytosol. 4-hydroxy-3-methylbut-2-en-1-yl diphosphate synthase, no gene assigned.
- HMBDIP + NADPH + H H1 => D3IPENTYLPP + NADP + H2O in the cytosol. 4-hydroxy-3-methylbut-2-enyl diphosphate reductase, no gene assigned.
- D3IPENTYLPP => DMPP in the cytosol. Isopentenyl-diphosphate delta-isomerase, no gene assigned.
- DMPP + D3IPENTYLPP => PPI + GPP in the cytosol. Dimethylallyltransferase, no gene assigned.
- GPP + D3IPENTYLPP => PPI + FARPP in the cytosol. geranyltranstransferase, no gene assigned.
- FARPP + D3IPENTYLPP => GGPP + PPI in the cytosol. farnesyltranstransferase, no gene assigned.
- GGPP + D3IPENTYLPP => PPPP + PPI in the cytosol. spontaneous, no gene assigned.
- PPPP + D3IPENTYLPP => HPPP + PPI in the cytosol. trans-pentaprenyltranstransferase, no gene assigned.
- HPPP + D3IPENTYLPP => HEPPP + PPI in the cytosol. trans-hexaprenyltranstransferase, no gene assigned.
- HEPPP + D3IPENTYLPP => OPP + PPI in the cytosol. trans-hexaprenyltranstransferase, no gene assigned.
- OPP + D3IPENTYLPP => NPP + PPI in the cytosol. trans-octaprenyltranstransferase, no gene assigned.
- DHN + NPP => PPI + CO2 + DMK in the cytosol. 1,4-dihydroxy-2-naphthoate prenyltransferase, no gene assigned.
- DMK + SAMET => MKH2 + AHOMOCYC in the cytosol. demethylmenaquinone methyltransferase, no gene assigned.
- AHOMOCYC + H2O <=> HOMOCYC + ADN in the cytosol. Adenosylhomocysteinase, no gene assigned.
- ADN + ATP => AMP + ADP in the cytosol. Adenosine kinase, no gene assigned.
- ADN + H2O => NH3 + INS in the cytosol. Adenosine deaminase, no gene assigned.
- HOMOCYC + SAMET => MET + AHOMOCYC in the cytosol. L-homocysteine S-methyltransferase, no gene assigned.
- ATP + MET + H2O => PI + PPI + SAMET in the cytosol. Methionine adenosyltransferase, no gene assigned.
- SAMET + CYTOSINE => AHOMOCYC + M5CSN in the cytosol. SAM-dependent methyltransferase, no gene assigned.
- M5CSN + H2O => NH3 + THYMINE in the cytosol. 5-Methylcytosine aminohydrolase, no gene assigned.
- SAMET + H H1 <=> SAMETA + CO2 in the cytosol. Adenosylmethionine decarboxylase, no gene assigned.
- PUTRESCINE + SAMETA => SPERMIDINE + MTADENOSINE + H H1 in the cytosol. Spermidine synthase, no gene assigned.
- HMBDIP + NADH + H H1 => D3IPENTYLPP + NAD + H2O in the cytosol. 4-hydroxy-3-methylbut-2-enyl diphosphate reductase, no gene assigned.
- HMBDIP + NADH + H H1 => DMPP + NAD + H2O in the cytosol. 4-hydroxy-3-methylbut-2-enyl diphosphate reductase, no gene assigned.
- HMBDIP + NADPH + H H1 => DMPP + NADP + H2O in the cytosol. 4-hydroxy-3-methylbut-2-enyl diphosphate reductase, no gene assigned.
- ALAC + NADPH + H H1 => DIVALER + NADP in the cytosol. Ketol-acid reductoisomerase, no gene assigned.
- DIVALER => KISOVALERATE + H2O in the cytosol. Dihydroxy-acid dehydratase, no gene assigned.
- KISOVALERATE + ACOA => CHISOCARPOATE + COA in the cytosol. 2-isopropylmalate synthase, no gene assigned.
- CHISOCARPOATE + H2O <=> THCISOCAPROATE in the cytosol. 3-isopropylmalate dehydratase, no gene assigned.
- THCISOCAPROATE + NAD => CMO + NADH + H H1 in the cytosol. 3-isopropylmalate dehydrogenase, no gene assigned.
- CMO => CO2 + MPENTANOATE in the cytosol. spontaneous, no gene assigned.
- MPENTANOATE + GLT <=> LEU + AKG in the cytosol. Branched-chain amino acid aminotransferase, no gene assigned.
- 2 FERI + COA + AKG => 2 FERO + CO2 + SUCCOA + 2 H H1 in the cytosol. 2-oxoglutarate synthase, no gene assigned.
- NO2 + 6 FERO + 2 H2O => NH3 + 6 FERI + 7 H H1 in the cytosol. nitrite/sulphite reductase, no gene assigned.
- KMVALERATE + COA + 2 FERI => 2MBCOA + CO2 + 2 FERO + 2 H H1 in the cytosol. 3-methyl-2-oxobutanoate dehydrogenase (lipoamide), no gene assigned.
- 2MBCOA + MK => TIGCOA + MKH2 in the cytosol. Butyryl-CoA dehydrogenase, no gene assigned.
- TIGCOA + H2O => MHBUTCOA in the cytosol. Enoyl-CoA hydratase, no gene assigned.
- NAD + MHBUTCOA => NADH + MAACOA + H H1 in the cytosol. 3-hydroxyacyl-CoA dehydrogenase, no gene assigned.
- AHBUT + NADPH + H H1 => KMV + NADP in the cytosol. Ketol-acid reductoisomerase, no gene assigned.
- KMV => KMVALERATE + H2O in the cytosol. Dihydroxy-acid dehydratase, no gene assigned.
- KMVALERATE + GLT <=> ILE + AKG in the cytosol. Branched-chain amino acid aminotransferase, no gene assigned.
- NAGLUSALD + GLT <=> NAACORN + AKG in the cytosol. Acetylornithine aminotransferase, no gene assigned.
- OXACET + GLT <=> ASP + AKG in the cytosol. Aspartate aminotransferase, no gene assigned.
- NH3 + AKG + NADPH + H H1 <=> GLT + NADP + H2O in the cytosol. Glutamate dehydrogenase (NADP+), no gene assigned.
- GLT + ACOA => AGLU + COA in the cytosol. Amino-acid N-acetyltransferase, no gene assigned.
- AGLU + ATP => NAGLUP + ADP in the cytosol. Acetylglutamate kinase, no gene assigned.
- NAGLUP + NADPH + H H1 <=> NAGLUSALD + NADP + PI in the cytosol. N-acetyl-gamma-glutamyl-phosphate reductase, no gene assigned.
- GLT + NAACORN <=> AGLU + ORN in the cytosol. Glutamate N-acetyltransferase, no gene assigned.
- ORN + CARBAMOYLP <=> CITR + PI in the cytosol. Ornithine carbamoyltransferase, no gene assigned.
- ASP + CITR + ATP => ARGSUCC + PPI + AMP in the cytosol. argininosuccinate synthetase, no gene assigned.
- ARGSUCC <=> ARG + FUM in the cytosol. Argininosuccinate lyase, no gene assigned.
- ARG + H2O => NH3 + CITR in the cytosol. Arginine deiminase, no gene assigned.
- ARG => CO2 + AGMATHINE in the cytosol. Arginine decarboxylase, no gene assigned.
- AGMATHINE + H2O => UREA + PUTRESCINE in the cytosol. Agmatinase, no gene assigned.
- UREA + H2O => 2 NH3 + CO2 in the cytosol. Urease, no gene assigned.
- 1.35 ALA + 0.352 ARG + 0.394 ASN + 0.391 ASP + 0.165 CYS + 0.382 GLN + 0.379 GLT + 2.015 GLY + 0.131 HIS + 0.477 ILE + 0.742 LEU + 0.499 LYS + 0.221 MET + 0.238 PHE + 0.422 PRO + 0.459 SER + 0.465 THR + 0.059 TRP + 0.159 TYR + 0.797 VAL + 40 ATP => 40 ADP + 40 PI + PROTEIN in the cytosol. protein synthesis (lumped reaction), no gene assigned.
- 0.412 PROTEIN + 0.167 RNA + 0.036 DNA + 0.027 PHOSPHOLIPID + 0.018 TAG + 0.03 SMALLMOLECULES + 0.11 PEPTIDOGLYCAN + 0.044 CARBOHYDRATE + 0.066 TEICH + 47 ATP => 47 ADP + 47 PI in the cytosol. BIOMASS SYNTHESIS, no gene assigned.
- FUM + FADH2 <=> SUCC + FAD in the cytosol. Succinate dehydrogenase, no gene assigned.
- SUCCOA + ADP + PI <=> SUCC + COA + ATP in the cytosol. Succinate--CoA ligase (ADP-forming), no gene assigned.
- FUM + UBIQOL <=> SUCC + UBIQON in the cytosol. Succinate dehydrogenase, no gene assigned.
- SUCCOA + KBUT <=> SUCC + AACETYLCOA in the cytosol. 3-oxoacid CoA-transferase scoA, scoB, no gene assigned.
- 2 ACOA <=> COA + AACETYLCOA in the cytosol. acetoacetyl-CoA thiolase, no gene assigned.
- AACETYLCOA + 2 NADH <=> 2 NAD + C040COA in the cytosol. butanoyl-CoA synthesis (lumped reaction), no gene assigned.
- C040COA + FAD + NAD + COA => FADH2 + NADH + 2 AACETYLCOA in the cytosol. acyl-CoA dehydrogenase fadE1-36 AND enoyl-CoA hydratase/isomerase echA1-21 AND 3-hydroxyacyl-CoA dehydrogenase fadB2-5 AND acetyl-CoA C-acetyltransferase fadA2-18, no gene assigned.
- AACETYLCOA + ACOA + 4 NADH <=> 4 NAD + C060COA + COA in the cytosol. hexanoyl-CoA synthesis (lumped reaction), no gene assigned.
- C060COA + FAD + NAD + COA => C040COA + FADH2 + NADH + AACETYLCOA in the cytosol. acyl-CoA dehydrogenase fadE1-36 AND enoyl-CoA hydratase/isomerase echA1-21 AND 3-hydroxyacyl-CoA dehydrogenase fadB2-5 AND acetyl-CoA C-acetyltransferase fadA2-17, no gene assigned.
- AACETYLCOA + 2 ACOA + 6 NADH <=> 6 NAD + C080COA + 2 COA in the cytosol. octanoyl-CoA synthesis (lumped reaction), no gene assigned.
- C080COA + FAD + NAD + COA => C060COA + FADH2 + NADH + AACETYLCOA in the cytosol. acyl-CoA dehydrogenase fadE1-36 AND enoyl-CoA hydratase/isomerase echA1-21 AND 3-hydroxyacyl-CoA dehydrogenase fadB2-5 AND acetyl-CoA C-acetyltransferase fadA2-16, no gene assigned.
- AACETYLCOA + 3 ACOA + 8 NADH <=> 8 NAD + C100COA + 3 COA in the cytosol. decanoyl-CoA synthesis (lumped reaction), no gene assigned.
- C100COA + FAD + NAD + COA => C080COA + FADH2 + NADH + AACETYLCOA in the cytosol. acyl-CoA dehydrogenase fadE1-36 AND enoyl-CoA hydratase/isomerase echA1-21 AND 3-hydroxyacyl-CoA dehydrogenase fadB2-5 AND acetyl-CoA C-acetyltransferase fadA2-15, no gene assigned.
- AACETYLCOA + 4 ACOA + 10 NADH <=> 10 NAD + C120COA + 4 COA in the cytosol. dodecanoyl-CoA synthesis (lumped reaction), no gene assigned.
- C120COA + FAD + NAD + COA => C100COA + FADH2 + NADH + AACETYLCOA in the cytosol. acyl-CoA dehydrogenase fadE1-36 AND enoyl-CoA hydratase/isomerase echA1-21 AND 3-hydroxyacyl-CoA dehydrogenase fadB2-5 AND acetyl-CoA C-acetyltransferase fadA2-14, no gene assigned.
- AACETYLCOA + 5 ACOA + 12 NADH <=> 12 NAD + C140COA + 5 COA in the cytosol. tetradecanoyl-CoA synthesis (lumped reaction), no gene assigned.
- C140COA + FAD + NAD + COA => C120COA + FADH2 + NADH + AACETYLCOA in the cytosol. acyl-CoA dehydrogenase fadE1-36 AND enoyl-CoA hydratase/isomerase echA1-21 AND 3-hydroxyacyl-CoA dehydrogenase fadB2-5 AND acetyl-CoA C-acetyltransferase fadA2-13, no gene assigned.
- AACETYLCOA + 6 ACOA + 14 NADH <=> 14 NAD + C160COA + 6 COA in the cytosol. hexadecanoyl-CoA synthesis (lumped reaction), no gene assigned.
- C160COA + FAD + NAD + COA => C140COA + FADH2 + NADH + AACETYLCOA in the cytosol. acyl-CoA dehydrogenase fadE1-36 AND enoyl-CoA hydratase/isomerase echA1-21 AND 3-hydroxyacyl-CoA dehydrogenase fadB2-5 AND acetyl-CoA C-acetyltransferase fadA2-12, no gene assigned.
- C060ACP + COA <=> C060COA + ACP in the cytosol. Hexanoyl-CoA:[acyl-carrier-protein] S-acetyltransferase, no gene assigned.
- MALCOA + ACP <=> MALACP + COA in the cytosol. [acyl-carrier-protein] S-malonyltransferase, no gene assigned.
- ACACP + MALACP + 2 NADPH => 2 NADP + C040ACP + CO2 + ACP in the cytosol. Butaryl-[acyl-carrier protein] synthesis (lumped reaction), no gene assigned.
- ACOA + ACP => ACACP + COA in the cytosol. 3-oxoacyl-[acyl-carrier-protein] synthase, no gene assigned.
- ACACP + 2 MALACP + 4 NADPH => 4 NADP + C060ACP + 2 CO2 + 2 ACP in the cytosol. Hexanoyl-[acyl-carrier protein] synthesis (lumped reaction), no gene assigned.
- PROPIONYLCOA + ACP => PROPIONYLACP + COA in the cytosol. [acyl-carrier-protein] S-malonyltransferase, no gene assigned.
- PROPIONYLACP + 6 MALACP + 12 NADPH => 12 NADP + C150ACP + 6 CO2 + 6 ACP in the cytosol. Pentadecanoyl-[acyl-carrier protein] synthesis (lumped reaction), no gene assigned.
- 0.188 NAD + 0.168 NADP + 0.163 COA + 0.012 ACP + 0.146 MK + 0.281 THF + 0.274 FMN + 0.159 FAD => SMALLMOLECULES in the cytosol. small molecules pool (artificial reaction), no gene assigned.
- GL3P + 0.094 C140ACP + 0.294 C150ACP + 0.262 C160ACP + 0.293 C170ACP + 0.057 C181ACP => AGL3P + ACP in the cytosol. glycerol-3-phosphate O-acyltransferase, no gene assigned.
- AGL3P + 0.094 C140ACP + 0.294 C150ACP + 0.262 C160ACP + 0.293 C170ACP + 0.057 C181ACP => PHOSPHATIDATE + ACP in the cytosol. 1-acylglycerol-3-phosphate O-acyltransferase, no gene assigned.
- CTP + PHOSPHATIDATE <=> CDPDIACYLGLYCEROL + PPI in the cytosol. phosphatidate cytidylyltransferase, no gene assigned.
- CDPDIACYLGLYCEROL + SER <=> CMP + PSER in the cytosol. CDP-diacylglycerol--serine O-phosphatidyltransferase, no gene assigned.
- PSER => PE + CO2 in the cytosol. Phosphatidylserine decarboxylase, no gene assigned.
- 1.089 PE + 0.25 PG + 0.052 CDL => PHOSPHOLIPID in the cytosol. phospholipids biosynthesis (artificial reaction), no gene assigned.
- CDPDIACYLGLYCEROL + GL3P <=> PGP + CMP in the cytosol. CDP-diacylglycerol--glycerol-3-phosphate 3-phosphatidyltransferase, no gene assigned.
- PGP + H2O => PG + PI in the cytosol. Phosphatidylglycerophosphatase, no gene assigned.
- 2 PG => GL + CDL in the cytosol. cardiolipin synthase, no gene assigned.
- GL + ATP => GL3P + ADP in the cytosol. Glycerol kinase, no gene assigned.
- DHAP + NADPH + H H1 <=> GL3P + NADP in the cytosol. Glycerol-3-phosphate dehydrogenase (NAD(P)+), no gene assigned.
- GL3P + UBIQON => DHAP + UBIQOL in the cytosol. Glycerol-3-phosphate dehydrogenase, no gene assigned.
- DHAP + 0.094 C140ACP + 0.294 C150ACP + 0.262 C160ACP + 0.293 C170ACP + 0.057 C181ACP => ADHAP + ACP in the cytosol. glycerone-phosphate O-acyltransferase, no gene assigned.
- ADHAP + NADPH + H H1 => AGL3P + NADP in the cytosol. acylglycerone-phosphate reductase, no gene assigned.
- GL3P + MK => DHAP + MKH2 in the cytosol. Glycerol-3-phosphate dehydrogenase, no gene assigned.
- GL3P + FAD => DHAP + FADH2 in the cytosol. Glycerol-3-phosphate dehydrogenase, no gene assigned.
- GL3P + CTP => PPI + CDPGL in the cytosol. glycerol-3-phosphate cytidylyltransferase, no gene assigned.
- 12 CDPGL => 12 CMP in the cytosol. CDP-glycerol glycerophosphotransferase, no gene assigned.
- 1.244 GL3P + 0.05 C140ACP + 1.677 C150ACP + 0.421 C160ACP + 1.57 C170ACP + 0.014 C181ACP => TAG + 3.732 ACP + 1.244 PI in the cytosol. triacylglycerol (TAG) synthesis, no gene assigned.
- NADP + GL <=> NADPH + T3 + H H1 in the cytosol. Alcohol dehydrogenase (NADP+), no gene assigned.
- GLN + AKG + NADPH + H H1 => 2 GLT + NADP in the cytosol. glutamate synthase (NADPH), no gene assigned.
- NH3 + GLT + ATP => GLN + ADP + PI in the cytosol. Glutamate--ammonia ligase, no gene assigned.
- GLN + UTP + ATP + H2O => CTP + PI + ADP + GLT in the cytosol. CTP synthetase, no gene assigned.
- CTP + ADP <=> CDP + ATP in the cytosol. nucleoside-diphosphate kinase, no gene assigned.
- RThioredoxin + CDP => OXTHIOREDOXIN + DCDP + H2O in the cytosol. ribonucleoside-diphosphate reductase, no gene assigned.
- DCDP + ATP <=> DCTP + ADP in the cytosol. nucleoside-diphosphate kinase, no gene assigned.
- DCTP + H2O => NH3 + DUTP in the cytosol. dCTP deaminase, no gene assigned.
- DUTP + H2O => PPI + DUMP in the cytosol. dUTP pyrophosphatase, no gene assigned.
- METHTHF + DUMP + FADH2 => THF + DTMP + FAD in the cytosol. thymidylate synthase, no gene assigned.
- DTMP + ATP <=> DTDP + ADP in the cytosol. Thymidylate kinase, no gene assigned.
- DTDP + ATP <=> DTTP + ADP in the cytosol. Nucleoside-diphosphate kinase, no gene assigned.
- GLC1P + DTTP => TDPDGLUCOSE + PPI in the cytosol. glucose-1-phosphate cytidylyltransferase, no gene assigned.
- TDPDGLUCOSE <=> TDPGAL in the cytosol. UDP-glucose 4-epimerase, no gene assigned.
- DTTP + H2O => PPI + DTMP in the cytosol. ucleoside triphosphate pyrophosphohydrolase, no gene assigned.
- DTMP + H2O => DT + PI in the cytosol. Adenosine kinase, no gene assigned.
- DT + ATP => TMP + ADP in the cytosol. Thymidine kinase, no gene assigned.
- TMP + ATP <=> TDP + ADP in the cytosol. Thymidylate kinase, no gene assigned.
- 0.448 DATP + 1.169 DCTP + 0.448 DTTP + 1.169 DGTP + 4.4 ATP => 4.4 ADP + 4.4 PI + 3.236 PPI + DNA in the cytosol. DNA synthesis (lumped reaction), no gene assigned.
- F10THF + AICAR <=> THF + PRIBFCARBOXAMIDE in the cytosol. Phosphoribosylaminoimidazolecarboxamide formyltransferase, no gene assigned.
- PRIBFCARBOXAMIDE <=> IMP + H2O in the cytosol. IMP cyclohydrolase, no gene assigned.
- IMP + H2O => INS + PI in the cytosol. Inosine kinase, no gene assigned.
- ASP + IMP + GTP => ADENYLOSUCC + PI + GDP in the cytosol. adenylosuccinate synthetase, no gene assigned.
- ADENYLOSUCC <=> FUM + AMP in the cytosol. Adenylosuccinate lyase, no gene assigned.
- FUM + H2O <=> MAL in the cytosol. Fumarate hydratase, no gene assigned.
- NAD + MAL => NADH + CO2 + PYR + H H1 in the cytosol. Malate dehydrogenase (oxaloacetate decarboxylating), no gene assigned.
- DDCOL + NADPH + H H1 => D1PDICARBOXYLATE + NADP in the cytosol. Dihydrodipicolinate reductase, no gene assigned.
- D1PDICARBOXYLATE + SUCCOA + H2O => NSUC2A6KP + COA in the cytosol. 2,3,4,5-tetrahydropyridine-2-carboxylate N-succinyltransferase, no gene assigned.
- GLT + NSUC2A6KP <=> AKG + NSUC26DAP in the cytosol. Succinyldiaminopimelate aminotransferase, no gene assigned.